Calzone2008_Rb (BioModels MODEL4132046015) (part 2 of 3)

Publication: PMID 18319725

36. re121: pRB*/E2F1/DP1*/SWI/SNF/HDAC1 [nucleus] (s700) => pRB*/E2F1/DP1*/SWI/SNF/HDAC1 [nucleus] (s696)
   catalyst: cyclin C*/CDK3
   Induce the G0 to G1 transition: phosphorylated pocket proteins stop repressing ribosomal RNA and tRNA gene expression. PMID: 15838516
37. re122 (dissociation): pRB*/E2F1/DP1*/SWI/SNF/_br_HDAC1/SUV39H1/HP1gamma* => pRB*/E2F1/DP1*/SWI/SNF/HDAC1 [nucleus] (s700) + SUV39H1/_br_HP1gamma*
   Once the process of methylation has started, pRB is detached from the DNA. PMID: 15126619 OR phosphorylation of RB destroy its binding with SUV39H1 PMID: 11533237
38. re298 (dissociation): pRB*/E2F1/DP1*/SWI/SNF/HDAC1 [nucleus] (s696) => HDAC1 + pRB*/E2F1/DP1*/SWI/SNF
   catalysts: cyclin D1*/CDK6/CDKN1B [nucleus] (s724), cyclin D1*/CDK4/CDKN1B [nucleus] (s725), cyclin D1*/CDK4/CDKN1A, cyclin D1*/CDK6/CDKN1A
   Phosphorylation of pRB PMID: 9315635 dissociation of HDAC1 (during the G1 to S transition) PMID: 10778858 PMID: 11520855 PMID: 7736585, PMID: 9425340 weinberg CycD phosphorylates RB (ref REACTOME) PMID: 9190208
39. re323 (unknown transition): pRB*/E2F1/DP1*/SWI/SNF => pRB*/E2F1/DP1* [nucleus] (s717) + SWI/SNF (phosphorylated) [nucleus]
   catalyst: cyclin E1*/CDK2 [nucleus] (s723)
   pRB phosphorylation PMID: 9315635 PMID: 12006580 Brg1 phosphorylation PMID: 11420722 Brg1 (in the SWI/SNF complex) and pRB are phosphorylated, simultaneously with the complex dissociation. Phosphorylation of pRB PMID: 9315635 PMID: 12006580 Phosphorylation of Brg1 (SWI/SNF complex) PMID: 11420722
40. re23 (heterodimer association): E2F6 [cell] + DP2* [cell] => E2F6/DP2* [cell]
41. re24 (transport): E2F6/DP2* [cell] => E2F6/DP2* [nucleus]
42. re26 (transport): E2F6/DP1* [cell] => E2F6/DP1* [nucleus]
   PMID: 15536069
43. re27 (heterodimer association): E2F6/DP1* [nucleus] + EPC1 => E2F6/DP1*/EPC1
   PMID: 15536069
44. re41 (heterodimer association): MGA + MAX => MAX/MGA
   PMID: 15126619
45. re88 (heterodimer association): DP1* [cell] + E2F6 [cell] => E2F6/DP1* [cell]
46. re283 (heterodimer association): E2F6/DP1*/MAX/MGA + BAT8 + EHMT1 => E2F6/MAX/DP1*/MGA/BAT8/EHMT1
   PMID: 12004135 PMID: 15126619
47. re284 (heterodimer association): E2F6/MAX/DP1*/MGA/BAT8/EHMT1 + HP1gamma* => HP1gamma*/BAT8/EHMT1/_br_DP1*/MGA/E2F6/MAX
   PMID: 12004135 PMID: 15126619 PMID: 15536069
48. re285 (heterodimer association): MAX/MGA + E2F6/DP1* [nucleus] => E2F6/DP1*/MAX/MGA
   PMID: 12004135 PMID: 15536069 PMID: 15126619
49. re286 (heterodimer association): E2F6/DP1*/EPC1 + EZH2 [nucleus] + EED [nucleus] => E2F6/DP1*/EPC1/EZH2/EED
   PMID: 15536069 PMID: 15470680
50. re287 (heterodimer association): E2F6/DP1*/EPC1/EZH2/EED + SIN3B => E2F6/EPC1/Sin3B/EZH2/DP1*/EED
   PMID: 15536069
51. re297 (heterodimer association): RYBP/RING1/BMI1*/_br_MEL-18*/PHC1 + E2F6/DP2* [nucleus] => RYBP/RING1/MEL-18*/_br_PHC1/BMI1*/E2F6/DP2*
   PMID: 11171983
52. re165 (heterodimer association): CDK4 (don't care) [cell] + p16INK4a* => CDK4/p16INK4a*
   inhibitor: SERTAD1
   sequestration of CDK4 to prevent its association with Cyclins D and RB phosphorylation. PMID: 11960696 (ref REACTOME) PMID: 8078588 PMID: 8741839 PMID: 8001816 PMID: 8259215
53. re166 (heterodimer association): CDK6 + p16INK4a* => CDK6/p16INK4a*
   sequestration of CDK6 to prevent its association with Cyclins D and RB phosphorylation PMID: 11960696 (ref REACTOME) PMID: 8078588 PMID: 8741839 PMID: 8001816 PMID: 8259215
54. re167 (heterodimer association): CDK4 (don't care) [cell] + p15INK4b* => CDK4/CDKN2B
   (ref REACTOME) PMID: 8078588 PMID: 8741839 PMID: 8001816 PMID: 8259215
55. re168 (heterodimer association): CDK6 + p15INK4b* => CDK6/CDKN2B
   (ref REACTOME) PMID: 8078588 PMID: 8741839 PMID: 8001816 PMID: 8259215
56. re247 (heterodimer association): CDK4 [cell] + p16INK4a* => CDK4/p16INK4a*
   inhibitor: SERTAD1
   (ref REACTOME) PMID: 8078588 PMID: 8741839 PMID: 8001816 PMID: 8259215
57. re16 (heterodimer association): CDK6 + cyclin D1* [cell] => CDK6/cyclin D1* [cell] (s765)
   (ref REACTOME) PMID: 9106657
58. re178 (transport): cyclin D1*/CDK4 [cell] (s761) => cyclin D1*/CDK4 [nucleus] (s753)
   catalysts: p27Kip1* [nucleus], p21Cip* [nucleus]
   All three Cip/Kip family members direct the accumulation of cylinD-CDK complexes in the nucleus. PMID: 10385618
59. re179 (transport): CDK6/cyclin D1* [cell] (s765) => CDK6/cyclin D1* [nucleus] (s747)
   catalysts: p27Kip1* [nucleus], p21Cip* [nucleus]
   All three Cip/Kip family members direct the accumulation of cylinD-CDK complexes in the nucleus. PMID: 10385618
60. re180 (heterodimer association): p27Kip1* [nucleus] + cyclin D1*/CDK4 [nucleus] (s753) => cyclin D1*/CDK4/CDKN1B [nucleus] (s751)
   The complex cyclinD-CDK stability increases when bound to a Cip/Kip family member. PMID: 10385618
61. re181 (heterodimer association): p27Kip1* [nucleus] + CDK6/cyclin D1* [nucleus] (s747) => cyclin D1*/CDK6/CDKN1B [nucleus] (s750)
   The complex cyclinD-CDK stability increases when bound to a Cip/Kip family member. PMID: 10385618
62. re186: cyclin D1*/CDK4 [nucleus] (s753) => cyclin D1*/CDK4 [nucleus] (s755)
   catalyst: GSK3B [nucleus]
   PMID: 12459251 PMID: 10385618 (ref REACTOME) PMID: 16732330
63. re187 (transport): cyclin D1*/CDK4 [nucleus] (s755) => cyclin D1*/CDK4 [cell] (s757)
   PMID: 12459251 PMID: 10385618 T286 phosphorylation promote association of cyclin D1 with its nuclear exporter CRM1, leading to cytoplasmic translocation of cylcin D1 PMID: 12851486
64. re188: CDK6/cyclin D1* [nucleus] (s747) => CDK6/cyclin D1* [nucleus] (s754)
   catalyst: GSK3B [nucleus]
   PMID: 12459251 PMID: 10385618 (ref REACTOME) PMID: 16732330
65. re189 (transport): CDK6/cyclin D1* [nucleus] (s754) => CDK6/cyclin D1* [cell] (s756)
   PMID: 12459251 PMID: 10385618 T286 phosphorylation promote association of cyclin D1 with its nuclear exporter CRM1, leading to cytoplasmic translocation of cylcin D1 PMID: 12851486
66. re190: 2 HSP90 [cell] (s472) => HSP90 [cell] (s475)
67. re191 (heterodimer association): CDK4 (don't care) [cell] + CDC37 => CDK4/CDC37
   PMID: 10385618 PMID: 10498883
68. re192 (heterodimer association): HSP90 [cell] (s475) + CDK4/CDC37 => CDC37/HSP90/CDK4
   PMID: 10385618 PMID: 10498883
69. re193 (heterodimer association): CDK4 [cell] + cyclin D1* [cell] => cyclin D1*/CDK4 [cell] (s761)
   PMID: 10385618 PMID: 10498883 (ref REACTOME) PMID: 9106657
70. re194 (dissociation): CDC37/HSP90/CDK4 => CDK4 [cell] + CDC37/HSP90
   PMID: 10385618 PMID: 10498883
71. re242 (dissociation): cyclin D1*/CDK4 [cell] (s757) => cyclin D1* (phosphorylated) [cell] + CDK4 [cell]
72. re243 (dissociation): CDK6/cyclin D1* [cell] (s756) => cyclin D1* (phosphorylated) [cell] + CDK6
73. re244: cyclin D1* (phosphorylated) [cell] => a838_degraded
   degradation of cyclin D via the ubiquitin-proteasome system PMID: 9736735
74. re324 (heterodimer association): p21Cip* [nucleus] + CDK6/cyclin D1* [nucleus] (s747) => cyclin D1*/CDK6/CDKN1A
   PMID: 16775416
75. re325 (heterodimer association): p21Cip* [nucleus] + cyclin D1*/CDK4 [nucleus] (s753) => cyclin D1*/CDK4/CDKN1A
   12836612
76. re208: PKMYT1 [cell] => PKMYT1 (phosphorylated) [cell]
77. re212 (transport): CDC2/cyclin B1* [cell] (s769) => cyclin B1*/CDC2 [nucleus] (s744)
   PMID: 10373560 PMID: 10395539 (from REACTOME) PMID: 11063929
78. re216: CDC2/cyclin B1* [nucleus] => cyclin B1*/CDC2 [nucleus] (s748)
   catalyst: CDK7/cyclin H*/MNAT1 [nucleus] (s749)
   CDK activity stimulated by its CAK-complex phosphorylation. PMID: 12459251 PMID: 12814430 (ref REACTOME) PMID: 7799941
79. re217: cyclin B1*/CDC2 [nucleus] (s744) => cyclin B1*/CDC2 [nucleus] (s743)
   catalyst: CDC25C (phosphorylated) [nucleus]
   dephosphorylation of CDC2 induce its activation PMID: 10373560 PMID: 8348613 PMID: 12814430
80. re218: cyclin B1*/CDC2 [nucleus] (s743) => cyclin B1*/CDC2 [nucleus] (s744)
   catalyst: WEE1 [nucleus]
   CDC2 phosphorylation at Tyr15 by WEE1, only when CDC2 is bound to a cyclin. PMID: 12814430 WEE1 allows CDC2 to stay in an inactive state after its translocation during G2. PMID: 10373560 PMID: 8348613 PMID: 9001210 (ref REACTOME) PMID: 1384126 PMID: 15037762
81. re219: cyclin B1*/CDC2 [nucleus] (s743) => CDC2/cyclin B1* [nucleus]
   catalyst: CDC25C (phosphorylated) [nucleus]
   dephosphorylation of CDC2 induce its activation PMID: 10373560 PMID: 8348613 PMID: 12814430
82. re220 (transport): cyclin B1*/CDC2 [nucleus] (s744) => CDC2/cyclin B1* [cell] (s769)
   PMID: 10373560 The NES (nuclear export signal) of the cyclin B allows its active export. Export via the CRM1 complex, seems to need GTPaseRan/TC4 PMID: 9679058 (ref REACTOME) PMID: 9670027 PMID: 9679058
83. re221 (heterodimer association): CDC2 [cell] + cyclin B1* [cell] => CDC2/cyclin B1* [cell] (s767)
   Cytoplasmic binding PMID: 9001210 (ref REACTOME) PMID: 1717476
84. re224: cyclin B1*/CDC2 [cell] (s768) => CDC2/cyclin B1* [cell] (s769)
   catalyst: PKMYT1 [cell]
   Phosphorylation only when CDC2 is bound to the cyclin D. PMID: 10373560 PMID: 9001210 PMID: 12814430
85. re225: CDC2/cyclin B1* [cell] (s769) => cyclin B1*/CDC2 [cell] (s768)
   catalyst: CDC25C [cell]
   Dephosphorylation of CDC2 induces its activation. PMID: 10373560 PMID: 8348613 PMID: 12814430
86. re226: CDC2/cyclin B1* [cell] (s767) => cyclin B1*/CDC2 [cell] (s768)
   catalyst: PKMYT1 [cell]
   Phosphorylation only when CDC2 is bound to the cyclin B PMID: 10373560 PMID: 9001210 PMID: 12814430 (ref REACTOME) PMID: 9268380
87. re227: cyclin B1*/CDC2 [cell] (s768) => CDC2/cyclin B1* [cell] (s767)
   catalyst: CDC25C [cell]
   Dephosphorylation of CDC2 induces its activation. PMID: 10373560 PMID: 8348613 PMID: 12814430
88. re228 (transport): cyclin B1*/CDC2 [cell] (s768) => cyclin B1*/CDC2 [nucleus] (s743)
   PMID: 10373560 (from REACTOME) PMID: 11063929
89. re229 (transport): cyclin B1*/CDC2 [nucleus] (s743) => cyclin B1*/CDC2 [cell] (s768)
   PMID: 10373560 The NES (Nuclear Export Signal) of cyclin B induces its active export. This export seems to be done via a CRM1 complex and would need the GTPaseRan/TC4 PMID: 9679058 (ref REACTOME) PMID: 9670027 PMID: 9679058
90. re230 (transport): CDC2/cyclin B1* [cell] (s767) => CDC2/cyclin B1* [nucleus]
   PMID: 10373560 (from REACTOME) PMID: 11063929
91. re232: CDC2/cyclin B1* [nucleus] => cyclin B1*/CDC2 [nucleus] (s745)
   catalyst: WEE1 [nucleus]
   CDC2 phosphorylation at Tyr15 by WEE1, only when CDC2 is bound to a cyclin. PMID: 12814430 WEE1 allows CDC2 to stay in an inactive state after its translocation in late G2 PMID: 10373560 PMID: 8348613 PMID: 9001210 (from REACTOME) PMID: 15037762
92. re233: cyclin B1*/CDC2 [nucleus] (s745) => CDC2/cyclin B1* [nucleus]
   catalyst: CDC25C (phosphorylated) [nucleus]
   Dephosphorylation of CDC2 induces its activation. PMID: 10373560 PMID: 8348613 PMID: 12814430 (ref REACTOME) PMID: 1828290
93. re234 (transport): cyclin B1*/CDC2 [cell] (s770) => cyclin B1*/CDC2 [nucleus] (s745)
   PMID: 10373560 PMID: 10395539 (from REACTOME) PMID: 11063929
94. re235 (transport): cyclin B1*/CDC2 [nucleus] (s745) => cyclin B1*/CDC2 [cell] (s770)
   PMID: 10373560 The NES (Nuclear Export Signal) of cyclin B induces its active export. This export seems to be done via a CRM1 complex and could need the GTPaseRan/TC4. PMID: 9679058 (ref REACTOME) PMID: 9670027 PMID: 9679058
95. re236: cyclin B1*/CDC2 [cell] (s770) => CDC2/cyclin B1* [cell] (s769)
   catalyst: PKMYT1 [cell]
   Phosphorylation only when CDC2 is bound to the cyclin D. PMID: 10373560 PMID: 9001210 PMID: 12814430
96. re237: cyclin B1*/CDC2 [cell] (s770) => CDC2/cyclin B1* [cell] (s767)
   catalyst: CDC25C [cell]
   Dephosphorylation of CDC2 induces its activation. PMID: 10373560 PMID: 8348613 PMID: 12814430 (ref REACTOME) PMID: 10827953 PMID: 8440392 PMID: 15456846 PMID: 12524548 PMID: 8119945 PMID: 8428594 PMID: 15107615 PMID: 12411508
97. re238: CDC2/cyclin B1* [cell] (s767) => cyclin B1*/CDC2 [cell] (s770)
   catalyst: PKMYT1 [cell]
   Phosphorylation only when CDC2 is bound to the cyclin D. PMID: 10373560 PMID: 9001210 PMID: 12814430
98. re239: CDC2/cyclin B1* [cell] (s769) => cyclin B1*/CDC2 [cell] (s770)
   catalyst: CDC25C [cell]
   Dephosphorylation of CDC2 induces its activation. PMID: 10373560 PMID: 8348613 PMID: 12814430
99. re241: cyclin B1*/CDC2 [nucleus] (s744) => cyclin B1*/CDC2 [nucleus] (s745)
   catalyst: CDC25C (phosphorylated) [nucleus]
   Dephosphorylation of CDC2 induces its activation. PMID: 10373560 PMID: 8348613 PMID: 12814430
100. re255: CDC20 [nucleus] => CDC20 (phosphorylated) [nucleus]
   catalyst: cyclin B1*/CDC2 [nucleus] (s748)
   PMID: 15840442
101. re260: cyclin B1* [nucleus] => a871_degraded
   catalyst: APC/CDC20
   PMID: 16123593
102. re320 (dissociation): cyclin B1*/CDC2 [nucleus] (s748) => CDC2 (phosphorylated) [nucleus] + cyclin B1* [nucleus]
103. re322: CDC2 (phosphorylated) [nucleus] => CDC2 [nucleus]
   PMID: 11355576
104. re330: CDC25C [nucleus] => CDC25C (phosphorylated) [nucleus]
   catalyst: cyclin B1*/CDC2 [nucleus] (s748)
   Inactivated by phosphorylation by CHEK1 and CHEK2 PMID: 12478465 PMID: 12814430 Phosphorylation by CyclinB-CDC2 PMID: 11313986 ? => concerns CDC25A
105. re147: cyclin E1*/CDK2 [nucleus] (s721) => cyclin E1*/CDK2 [nucleus] (s723)
   catalyst: CDK7/cyclin H*/MNAT1 [nucleus] (s749)
   CDK activity stimulated by its CAK-complex phosphorylation. PMID: 12459251 PMID: 12814430 (ref REACTOME) PMID: 7629134
106. re155: GSK3B [nucleus] => GSK3B (phosphorylated) [nucleus]
   catalyst: AKT1
   PMID: 10385618 PMID: 12459251
107. re169: p27Kip1* [nucleus] => p27Kip1* (phosphorylated) [nucleus] (s646)
   catalyst: cyclin E1*/CDK2 [nucleus] (s723)
   Phosphorylation of p27 by cyclin E/CDK2 at Thr-187 results in targeting p27 for its degradation by proteolysis PMID: 10385618
108. re170 (heterodimer association): cyclin E1*/CDK2 [nucleus] (s721) + p27Kip1* [nucleus] => CDK2/cyclin E1*/CDKN1B
   Complex cyclinE-CDK2 inhibited by its interaction with CKI. PMID: 10385618
109. re171 (heterodimer association): cyclin A2*/CDK2 [nucleus] (s719) + p27Kip1* [nucleus] => CDK2/cyclin A2*/CDKN1B
   Complex cyclinA-CDK2 inhibited by its interaction with CKI PMID: 10385618
110. re248: cyclin E1*/CDK2 [nucleus] (s723) => cyclin E1*/CDK2 [nucleus] (s722)
   catalyst: GSK3B [nucleus]
   Cyclin E phosphorylation by CDK2 at Thr-380. PMID: 8861947 Autophosphorylation of the complex cyclinE/CDK2 at Thr-380 and Thr-62. Phosphorylation at Thr-380 also by GSK-3B. Two other sites of regulation: Ser-372 et Ser-384 PMID: 16131838
111. re250 (dissociation): cyclin E1*/CDK2 [nucleus] (s722) => cyclin E1* (phosphorylated) [nucleus] + CDK2 (phosphorylated) [nucleus]
   PMID: 8861947
112. re251: CDK2 (phosphorylated) [nucleus] => CDK2 [nucleus]
   catalyst: CDKN3
   PMID: 11355576
113. re252: cyclin E1* (phosphorylated) [nucleus] => a852_degraded
   Degradation via the ubiquitin/proteasome system. PMID: 8861947
114. re257: cyclin A2* [nucleus] => a38_degraded
   catalysts: APC/CDC20, APC/FZR1
   Degradation during G1 by APC/C(FZR1) PMID: 15840442 PMID: 15577895 Degradation during M by APC/C(CDC20) PMID: 15577895
115. re258: CDH1 => FZR1 (phosphorylated)
   catalysts: cyclin A2*/CDK2 [nucleus] (s718), cyclin B1*/CDC2 [nucleus] (s748)
   PMID: 10548110 (ref REACTOME) PMID: 11598127 (CycB phosphorylates CDH1)
116. re269: p27Kip1* [nucleus] => p27Kip1* (phosphorylated) [nucleus] (s647)
   catalyst: AKT1
   Phosphorylation of p27 at Thr-157 by AKT-1 induce its cytoplasmic localization. PMID: 12851486 Phosphorylation of p21 at Thr-145 by AKT-1 induce its cytoplasmic localization. PMID: 11231573
117. re306 (heterodimer association): CDK2 [nucleus] + cyclin E1* [nucleus] => cyclin E1*/CDK2 [nucleus] (s721)
   (ref REACTOME) PMID: 7799941
118. re307 (heterodimer association): CDK2 [nucleus] + cyclin A2* [nucleus] => cyclin A2*/CDK2 [nucleus] (s719)
119. re310: cyclin A2*/CDK2 [nucleus] (s719) => cyclin A2*/CDK2 [nucleus] (s718)
   catalyst: CDK7/cyclin H*/MNAT1 [nucleus] (s749)
   CDK activity activated by its phosphorylation by CAK-complex PMID: 11959850
120. re329: cyclin E1*/CDK2 [nucleus] (s721) => CDK2/cyclin E1*
   catalyst: WEE1 [nucleus]
121. re253 (heterodimer association): CDH1 + APC => APC/FZR1
122. re254 (heterodimer association): APC + CDC20 (phosphorylated) [nucleus] => APC/CDC20
123. re261: FZR1 (phosphorylated) => CDH1
   catalyst: CDC14
   PMID: 15840442 PMID: 11598127
124. re308 (heterodimer association): CDK3 + cyclin C* => cyclin C*/CDK3
125. re148 (heterodimer association): cyclin H* + CDK7 + MNAT1 => CDK7/cyclin H*/MNAT1 [nucleus] (s752)
126. re174: cyclin D1*/CDK6/CDKN1B [nucleus] (s750) => cyclin D1*/CDK6/CDKN1B [nucleus] (s724)
   catalyst: CDK7/cyclin H*/MNAT1 [nucleus] (s749)
   CDK activity stimulated by its CAK-complex phosphorylation. PMID: 12459251 (ref REACTOME) PMID: 16782892
127. re175: cyclin D1*/CDK4/CDKN1B [nucleus] (s751) => cyclin D1*/CDK4/CDKN1B [nucleus] (s725)
   catalyst: CDK7/cyclin H*/MNAT1 [nucleus] (s749)
   CDK activity stimulated by its CAK-complex phosphorylation. PMID: 12459251 PMID: 12814430 (ref REACTOME) PMID: 16782892
128. re245: CDK7/cyclin H*/MNAT1 [nucleus] (s752) => CDK7/cyclin H*/MNAT1 [nucleus] (s749)
   CDK7 activation by its phosphorylation at Thr-170 PMID: 11355576
129. re196: p27Kip1* (phosphorylated) [nucleus] (s646) => a701_degraded
   Proteolysis degradation via the SCF(SKP2) system. PMID: 10385618 PMID: 12814430 PMID: 12851486 Preliminary phosphorylation and cytoplasm export needed for degradation. PMID: 11355576
130. re270 (transport): p27Kip1* (phosphorylated) [nucleus] (s647) => p27Kip1* (phosphorylated) [cell]
   Phosphorylation of p27 at Thr-157 in its NLS, which impair its nuclear import. PMID: 12851486 (from REACTOME) PMID: 9632134
131. re262 (heterodimer association): PCNA [nucleus] + p21Cip* [nucleus] => PCNA/CDKN1A
   Inhibition of PCNA by p21. PMID: 12814430
132. re326 (heterodimer association): cyclin A2*/CDK2 [nucleus] (s719) + p21Cip* [nucleus] => cyclin A2*/CDK2/CDKN1A
   12836612
133. re327 (heterodimer association): cyclin E1*/CDK2 [nucleus] (s723) + p21Cip* [nucleus] => cyclin E1*/CDK2/CDKN1A
   12836612
134. re328 (heterodimer association): cyclin B1*/CDC2 [nucleus] (s748) + p21Cip* (phosphorylated) [nucleus] (s655) => cyclin B1*/CDC2/CDKN1A
   PMID: 15798220
135. re130: CHEK2 [nucleus] => CHEK2 (phosphorylated) [nucleus]
   catalyst: ATM/NBS1
   Phosphorylation initiated by E2F1. PMID: 15024084 E2F1 stimulates ATM to phosphorylate p53 (and Chk2) PMID: 15140942 (ref REACTOME) PMID: 12773400 PMID: 10973490
136. re132: p53* [nucleus] => p53* (phosphorylated) [nucleus]
   catalysts: CHEK2 (phosphorylated) [nucleus], ATR, ATM/NBS1
   PMID: 15024084 ATM phosphorylates p53 in case of DNA double-strand breaks. ATR phosphorylates p53 in case of other types of DNA damages. PMID: 15140942 E2F1 stimulates ATM to phosphorylate p53 (and Chk2) PMID: 15140942 (ref REACTOME) PMID: 9843217 PMID: 9733515 PMID: 9733514
137. re135: p53* (phosphorylated) [nucleus] => p53* (phosphorylated, phosphorylated) [nucleus]
   catalysts: CHEK1 (phosphorylated, phosphorylated) [nucleus], CHEK2 (phosphorylated) [nucleus]
   PMID: 15024084 PMID: 15140942
138. re141: ATM [nucleus] => ATM (phosphorylated) [nucleus]
   catalyst: ATM [nucleus]
   PMID: 15829956 PMID: 15140942 Auto-phosphorylation catalysed by E2F1 PMID: 15024084 (ref REACTOME) PMID: 12556884 Autophosphorylation of ATM within dimeric ATM complexes
139. re142: CHEK1 [nucleus] => CHEK1 (phosphorylated, phosphorylated) [nucleus]
   catalyst: ATR
   PMID: 15024084 Phosphorylation by ATR at Ser-317 et Ser-345 (ref REACTOME) PMID: 15190204 PMID: 10859163 PMID: 11090622 PMID: 11390642 PMID: 15279789 PMID: 12781359 PMID: 15272308 PMID: 12766152 PMID: 16431910 PMID: 10859164 PMID: 16360315
140. re157 (heterodimer association): MDM2 [nucleus] + p53* [nucleus] => p53*/MDM2 [nucleus]
   catalyst: AKT1
   Phosphorylations on p53 prevent its binding to MDM2. PMID: 15140942 MDM2 phosphorylation by AKT favors the binding of MDM2 to p53 and its following degradation. PMID: 15574337
141. re158: MDM2 [nucleus] => MDM2 (phosphorylated) [nucleus]
   catalyst: ATM (phosphorylated) [nucleus]
   MDM2 phosphorylation by ATM inhibits its interaction with p53 PMID: 15140942 (ref REACTOME) PMID: 11331603 phosphorylation at Ser395
142. re159: NBS1 [nucleus] => NBS1 (phosphorylated) [nucleus]
   catalyst: ATM (phosphorylated) [nucleus]
   PMID: 12814430 (ref REACTOME) PMID: 12861053
143. re160 (heterodimer association): ATM (phosphorylated) [nucleus] + NBS1 (phosphorylated) [nucleus] => ATM/NBS1
144. re164 (heterodimer association): MDM2 [nucleus] + p14ARF* [nucleus] => p14ARF*/MDM2 [nucleus]
   PMID: 12210082 PMID: 10498883
145. re265: CDC25C (phosphorylated) [nucleus] => CDC25C (phosphorylated, phosphorylated) [nucleus]
   catalysts: CHEK1 (phosphorylated, phosphorylated) [nucleus], CHEK2 (phosphorylated) [nucleus]
   Inactivated by phosphorylation by CHEK1 and CHEK2 PMID: 12478465 PMID: 12814430 (ref REACTOME) PMID: 9278512 PMID: 9836640 PMID: 9889122 Phosphorylation by CyclinB-CDC2 PMID: 11313986 ? => concerns CDC25A
146. re266 (transport): p14ARF*/MDM2 [nucleus] => p14ARF*/MDM2 [nucleole]
   PMID: 12210082 PMID: 10498883
147. re268 (transport): p14ARF*/DP1* [nucleus] => p14ARF*/DP1* [nucleole]
   Cell cycle inhibition by sequestration of DP1 in the nucleolus. PMID: 16135794 PMID: 12446760
148. re273 (transport): E2F1/p14ARF* [nucleus] => E2F1/p14ARF* [nucleole]
   E2F1 sequestrated by ARF in the nucleolus. PMID: 16135794 PMID: 12446760
149. re278: p53* [cell] => a895_degraded
   PMID: 9819415
150. re281 (known transition omitted): p53*/MDM2 [cell] => p53* [cell] + MDM2 [cell]
   MDM2 = ubiquitin-ligase, regulates p53 stability: induice its degradation via the proteasome. PMID: 15024084
151. re604: p21Cip* [nucleus] => p21Cip* (phosphorylated) [nucleus] (s1099)
   catalyst: AKT1
   Phosphorylation at T145 is catalyzed by the protein serine/threonine kinase Akt PMID: 16775416 PMID: 15798220
152. re605 (transport): p21Cip* (phosphorylated) [nucleus] (s1099) => p21Cip* (phosphorylated) [cell]
   Relocalization of p21 from the nucleus to the cytosol PMID: 16775416 (from REACTOME) PMID: 9632134
153. re71: E2F8 [nucleus] (s38) => E2F8 [nucleus] (s198)
154. re618 (transport): E2F6 [nucleus] => E2F6 [cell]
155. re264 (transport): CDC25C (phosphorylated, phosphorylated) [nucleus] => CDC25C (phosphorylated, phosphorylated) [cell]
   Phosphorylated CDC25 interacts with the 14-3-3 proteins which keep CDC25 outside of the nucleus. PMID: 12814430 PMID: 11313932 PMID: 11897663
156. re213 (transport): CDC25C [cell] => CDC25C [nucleus]
   Nuclear translocation during the G2 to M transition. PMID: 8348613 Translocation via the proteins of the 14-3-3 group. PMID: 12814430 (ref REACTOME) PMID: 9836640 PMID: 9889122 (from REACTOME) PMID: 11063929
157. re195: WEE1 [nucleus] => WEE1 (phosphorylated) [nucleus]
   catalysts: CHEK1 (phosphorylated, phosphorylated) [nucleus], cyclin B1*/CDC2 [nucleus] (s748)
   (from REACTOME) PMID: 8515817 phosphorylation and inactivation of Wee1 kinase PMID: 15070733 PMID: 7681363 (yeast) PMID: 9268380 Cyclin B phosphorylates Myt1 in vitro
158. re621 (dissociation): E2F1/DP1*/PCAF [nucleus] (s716) => PCAF + E2F1/DP1* [nucleus] (s726)
   catalysts: CHEK2 (phosphorylated) [nucleus], CHEK2 [nucleus]
   Protein stabilized by phosphorylation. PMID: 15838517 PMID: 15140942
159. re622 (dissociation): E2F1/DP1*/PCAF [nucleus] (s716) => E2F1/DP1* [nucleus] (s736) + PCAF
   catalysts: ATR, ATM (phosphorylated) [nucleus]
   Upon DNA damage, E2F is stabilized by ATM phosphorylation. PMID: 15838517 PMID: 15140942 14-3-3 tau mediates E2F1 stabilization. 14-3-3 tau interacts with ATM-phosphorylated E2F1 during DNA damage and inhibits E2F1 ubiquitination. 14-3-3 tau is also required for expression and induction of E2F1 apoptotic targets, such as p73, Apaf-1, and caspases, during DNA damage. PMID: 15494392
160. re623 (transport): MDM2 [cell] => MDM2 [nucleus]
   PMID: 9819415
161. re624 (transport): p53*/MDM2 [nucleus] => p53*/MDM2 [cell]
   PMID: 9819415
162. re900 (transcriptional activation): E2F1_alone => ACTG1
   PMID: 15897325
163. re901 (transcriptional activation): E2F1_alone => ACTN4
   PMID: 15897325
164. re902 (transcriptional activation): E2F1_alone => APAF1
   PMID: 12149244
165. re903 (transcriptional activation): E2F1_alone => ASK
   PMID: 12015319
166. re904 (transcriptional activation): E2F1_alone => ATM [genes]
   PMID: 12527885
167. re905 (transcriptional activation): E2F1_alone => ATP5J
   PMID: 15897325
168. re906 (unknown transition): E2F1_alone => AURKB
   PMID: 15033491
169. re907 (transcriptional activation): E2F1_alone => AXIN2
   PMID: 15572025 PMID: 15766563
170. re908 (transcriptional activation): E2F1_alone => BBC3
   PMID: 14684737
171. re909 (transcriptional activation): E2F1_alone => BCL2
   PMID: 11559537 PMID: 11704823
172. re911 (transcriptional activation): E2F1_alone => BCL2L11
   PMID: 14684737
173. re912 (transcriptional activation): E2F1_alone => BIRC5
   PMID: 15271987
174. re913 (unknown transition): E2F1_alone => BRCA1
   PMID: 12909625
175. re914 (transcriptional activation): E2F1_alone => CASP3
   PMID: 12389032
176. re915 (transcriptional activation): E2F1_alone => CASP7
   PMID: 12389032
177. re916 (transcriptional activation): E2F1_alone => CASP8
   PMID: 12389032
178. re917 (transcriptional activation): E2F1_alone => CASP9
   PMID: 12389032
179. re918 (unknown transition): E2F1_alone => CBX5
   PMID: 12909625
180. re919 (transcriptional activation): E2F1_alone => cyclin A2* [genes]
   PMID: 15510213
181. re920 (transcriptional activation): E2F1_alone => cyclin B1* [genes]
   PMID: 15510213
182. re921 (transcriptional activation): E2F1_alone => CCND3
   PMID: 12611887
183. re922 (transcriptional activation): E2F1_alone => Cyclin E*
   PMID: 8618861
184. re923 (transcriptional activation): E2F1_alone => CDC2 [genes]
   PMID: 15510213
185. re924 (transcriptional activation): E2F1_alone => CDC6
   PMID: 10766737
186. re925 (transcriptional activation): E2F1_alone => CDC25A
   PMID: 15210709
187. re926 (transcriptional activation): E2F1_alone => p21Cip* [genes]
   PMID: 10030670
188. re927 (transcriptional activation): E2F1_alone => CDKN2C
   PMID: 12077144
189. re928 (transcriptional activation): E2F1_alone => CDT1
   PMID: 14990995
190. re929 (transcriptional activation): E2F1_alone => carboxylesterase*
191. re930 (transcriptional activation): E2F1_alone => CHEK2 [genes]
   PMID: 15706352 PMID: 12909625
192. re931 (transcriptional activation): E2F1_alone => CNAP1
   PMID: 16144839
193. re932 (transcriptional activation): E2F1_alone => Cox IV*
   PMID: 15304485
194. re933 (transcriptional activation): E2F1_alone => CSDA
   PMID: 15313206
195. re934 (transcriptional activation): E2F1_alone => CYC
   PMID: 10998368
196. re935 (unknown transition): E2F1_alone => DDX11
   PMID: 12909625
197. re936 (transcriptional activation): E2F1_alone => DHFR
   PMID: 11564866 PMID: 8441401
198. re937 (transcriptional inhibition): E2F1_alone => DIRAS3
   PMID: 16158053
199. re938 (transcriptional activation): E2F1_alone => DNMT1
   PMID: 15867357
200. re939 (unknown transition): E2F1_alone => E2F1 [genes]
   PMID: 10766737 PMID: 14576826
201. re940 (unknown transition): E2F1_alone => E2F2
   PMID: 15014447
202. re941 (transcriptional activation): E2F1_alone => E2F6 [genes]
   PMID: 16107498
203. re942 (transcriptional activation): E2F1_alone => E2F7 [genes]
   PMID: 14633988
204. re943 (transcriptional activation): E2F1_alone => EED [genes]
   PMID: 14532106
205. re944 (transcriptional activation): E2F1_alone => EIF2AK2
   PMID: 16275992 PMID: 12214268
206. re945 (unknown transition): E2F1_alone => EXOSC8
   PMID: 12909625
207. re946 (transcriptional activation): E2F1_alone => EZH2 [genes]
   PMID: 14532106
208. re947 (transcriptional activation): E2F1_alone => FGFR2
   PMID: 12944911
209. re948 (transcriptional activation): E2F1_alone => FHIT
   PMID: 15044096
210. re949 (transcriptional inhibition): E2F1_alone => FSHR
   PMID: 11883315
211. re950 (transcriptional activation): E2F1_alone => GAB2
   PMID: 15574337
212. re951 (transcriptional activation): E2F1_alone => GMNN
   PMID: 14990995
213. re952 (transcriptional activation): E2F1_alone => H19
   PMID: 15985428
214. re953 (transcriptional activation): E2F1_alone => HRK
   PMID: 14684737
215. re954 (transcriptional activation): E2F1_alone => ISYNA1
   PMID: 15464731
216. re955 (transcriptional activation): E2F1_alone => JMY
   PMID: 15706352
217. re956 (transcriptional activation): E2F1_alone => LGALS1
   PMID: 15897325
218. re957 (transcriptional activation): E2F1_alone => MCAM
   PMID: 15897325
219. re958 (transcriptional inhibition): E2F1_alone => MCL1
   PMID: 11857079
220. re959 (unknown transition): E2F1_alone => MCM3
   PMID: 12909625
221. re960 (transcriptional activation): E2F1_alone => MCM7
   PMID: 14990995
222. re961 (transcriptional activation): E2F1_alone => MCM10
   PMID: 15195143
223. re962 (transcriptional activation): E2F1_alone => MELK
   PMID: 16144839
224. re963 (transcriptional activation): E2F1_alone => MYB
   PMID: 8137237 PMID: 10567569
225. re964 (transcriptional inhibition): E2F1_alone => MYBL2
   PMID: 10766737 PMID: 8760872
226. re965 (transcriptional activation): E2F1_alone => MYC
   PMID: 11564866 PMID: 90001421
227. re966 (transcriptional activation): E2F1_alone => MYCN
   PMID: 12438307
228. re967 (transcriptional activation): E2F1_alone => MXD3
   PMID: 12444919
229. re968 (transcriptional activation): E2F1_alone => NPAT
   PMID: 12665581
230. re969 (transcriptional activation): E2F1_alone => p14ARF* [genes]
   PMID: 15175242 PMID: 11034215
231. re970 (transcriptional activation): E2F1_alone => PCNA [genes]
   PMID: 15510213
232. re971 (transcriptional activation): E2F1_alone => PFKFB*
   PMID: 12139485
233. re972 (transcriptional activation): E2F1_alone => PMAIP1
   PMID: 14684737
234. re973 (transcriptional inhibition): E2F1_alone => PNRC2
   PMID: 16181749
235. re974 (unknown transition): E2F1_alone => p180*
236. re975 (transcriptional activation): E2F1_alone => PPARG
   PMID: 15711575 PMID: 12110166
237. re976 (transcriptional activation): E2F1_alone => PPP1R13B
   PMID: 15706352 PMID: 15731768
238. re977 (transcriptional activation): E2F1_alone => PTGS2
   PMID: 15867358
239. re978 (unknown transition): E2F1_alone => RAD51AP1
   PMID: 12909625
240. re979 (unknown transition): E2F1_alone => RBBP4
   PMID: 12909625
241. re980 (unknown transition): E2F1_alone => RBBP8
   PMID: 12909625
242. re981 (transcriptional activation): E2F2_alone => RBL1
   PMID: 10766737
243. re982 (transcriptional activation): E2F1_alone => RBM25
   PMID: 15897325
244. re983 (transcriptional activation): E2F1_alone => RPA2
   PMID: 11313881
245. re984 (transcriptional activation): E2F1_alone => RPL8
   PMID: 15897325
246. re985 (transcriptional activation): E2F1_alone => RPL32
   PMID: 15897325
247. re986 (transcriptional activation): E2F1_alone => SERPINE1
248. re987 (transcriptional inhibition): E2F7 [nucleus] => CCNE1
   Notes by CellDesigner PMID: 14633988
249. re988 (transcriptional inhibition): E2F7 [nucleus] => CDC6
   Notes by CellDesigner PMID: 14633988 reaction: direct
250. re989 (transcriptional inhibition): E2F7 [nucleus] => E2F1 [genes]
   Notes by CellDesigner PMID: 14633988 reaction: direct
251. re990 (transcriptional inhibition): E2F5 => BIRC5
   Notes by CellDesigner PMID: 15271987 reaction: direct